Phosphatidylethanolamine Biosynthesis PE(9M5/9D5) (SMP0030398, PW031280)

Organism: Homo sapiens
Category: Metabolite Pathway / Metabolic

Description
Phosphatidylethanolamines (PE) are a class of phospholipids that incorporate a phosphoric acid headgroup into a diacylglycerol backbone. They are the second most abundant phospholipid in eukaryotic cell membranes, and contrary to phosphatidylcholine, it is concentrated with phosphatidylserine in the cell membrane's inner leaflet. In Homo sapiens, there exist two phosphatidylethanolamine biosynthesis pathways. In the visualization, all enzymes that are dark green in colour are membrane-localized. The first pathway synthesizes phosphatidylethanolamine from ethanolamine via the Kennedy pathway. First, the cytosol-localized enzyme choline/ethanolamine kinase catalyzes the conversion of choline into phosphocholine. Second, choline-phosphate cytidylyltransferase, localized to the endoplasmic reticulum membrane, catalyzes the conversion of phosphocholine to CDP-choline. Last, choline/ethanolaminephosphotransferase catalyzes phosphatidylcholine biosynthesis from CDP-choline. It requires either magnesium or manganese ions as cofactors. Phosphatidylethanolamine is also synthesized from phosphatidylserine at the mitochondrial inner membrane by phosphatidylserine decarboxylase. Phosphatidylserine, itself, is synthesized using a base-exchange reaction with phosphatidylcholine. This reaction is catalyzed by phosphatidylserine synthase which is located in the endoplasmic reticulum membrane.

Reactions and transport
1. PC(9M5/9D5) + L-Serine => PS(9M5/9D5) + Choline; catalysed by Phosphatidylserine synthase 1 (PTDSS1); EC 2.7.8.-
2. PS(9M5/9D5) => Carbon dioxide + PE(9M5/9D5); catalysed by Phosphatidylserine decarboxylase proenzyme (PISD)
3. Ethanolamine + Adenosine triphosphate => Adenosine diphosphate + Hydrogen Ion + O-Phosphoethanolamine; catalysed by Choline kinase alpha (CHKA); EC 2.7.1.82
4. Cytidine triphosphate + O-Phosphoethanolamine => CDP-Ethanolamine + Pyrophosphate; catalysed by Ethanolamine-phosphate cytidylyltransferase (PCYT2); EC 2.7.7.14
5. CDP-Ethanolamine + DG(9M5/9D5/0:0) => Cytidine monophosphate + PE(9M5/9D5); catalysed by Choline/ethanolaminephosphotransferase 1 (CEPT1)

Linked pathways
Phosphatidylcholine Biosynthesis via PC(9M5/9D5)

Proteins
Phosphatidylserine synthase 1 (PTDSS1, P48651); Phosphatidylserine decarboxylase proenzyme (PISD, Q9UG56); Ethanolamine-phosphate cytidylyltransferase (PCYT2, Q99447); Choline/ethanolaminephosphotransferase 1 (CEPT1, Q9Y6K0); Choline kinase alpha (CHKA, P35790)

Metabolites
Adenosine diphosphate; Adenosine triphosphate; CDP-Ethanolamine; Carbon dioxide; Choline; Cytidine monophosphate; Cytidine triphosphate; DG(9M5/9D5/0:0); Ethanolamine; Hydrogen Ion; L-Serine; O-Phosphoethanolamine; PC(9M5/9D5); PE(9M5/9D5); PS(9M5/9D5); Pyrophosphate

References
PMID 22791820, PMID 10893425, PMID 19915674, PMID 1618328, PMID 16554811, PMID 15489334, PMID 9083101, PMID 14702039